EC 5.4.99.52: alpha-seco-amyrin synthase (BRENDA)
Reaction: (3S)-2,3-epoxy-2,3-dihydrosqualene = alpha-seco-amyrin
Class: Isomerases > Intramolecular transferases > Transferring other groups
Synonyms: At1g78500

Protein:
- Arabidopsis thaliana [Shibuya 2007]

Substrates and products:
- (3S)-2,3-epoxy-2,3-dihydrosqualene -> alpha-seco-amyrin (alpha-seco-amyrin is produced from the ursanyl cation through bond cleavage between C8 and C14); Arabidopsis thaliana [Shibuya 2007]

Cloning:
- expressed in a lanosterol synthase-deficient Saccharomyces cerevisiae strain GIL77; Arabidopsis thaliana [Shibuya 2007]

Names used:
- At1g78500; Arabidopsis thaliana [Shibuya 2007]

References:
[Shibuya 2007] Shibuya, M.; Xiang, T.; Katsube, Y.; Otsuka, M.; Zhang, H.; Ebizuka, Y. Origin of structural diversity in natural triterpenes: direct synthesis of seco-triterpene skeletons by oxidosqualene cyclase (2007), J. Am. Chem. Soc., 129, 1450-1455.